Organism: Homo sapiens

Regulation collected from pathway and interaction resources:
1. Binding partners, no direction known: CREB3L1 [HuRI, IntAct; PMID 25416956, 32296183]; CYB5B [HuRI, IntAct; PMID 32296183]; MMGT1 [HuRI, IntAct; PMID 32296183]; PGRMC2 [HuRI, IntAct; PMID 32296183]; SEC22B [HuRI, IntAct; PMID 32296183]

Intercellular roles and location: cell surface, plasma membrane, receptor, transmembrane

Target: MFSD5
Identifier: Q6N075
Protein name: Solute carrier family 61 member 1